Left side:
- nicotinamide (outside): CHEBI:17154; formula C6H6N2O, charge 0; SMILES NC(=O)c1cccnc1
Right side:
- nicotinamide (inside): CHEBI:17154; formula C6H6N2O, charge 0; SMILES NC(=O)c1cccnc1
Reaction SMILES (left to right): NC(=O)C1=CC=CN=C1>>NC(=O)C1=CC=CN=C1
Status: approved, transport across a membrane, chemically balanced.

Enzymes curated in Swiss-Prot (6 proteins, 3 organisms):
- Homo sapiens (Human): SLC29A2, Equilibrative nucleoside transporter 2 (Q14542; experimental; PMID:39885119); SLC29A1, Equilibrative nucleoside transporter 1 (Q99808; experimental; PMID:39885119)
- Mus musculus (Mouse): Slc29a2, Equilibrative nucleoside transporter 2 (Q61672; by similarity); Slc29a1, Equilibrative nucleoside transporter 1 (Q9JIM1; by similarity)
- Rattus norvegicus (Rat): Slc29a1, Equilibrative nucleoside transporter 1 (O54698; by similarity); Slc29a2, Equilibrative nucleoside transporter 2 (O54699; by similarity)

Literature: PMID:39885119

These participants make up RHEA:86679: nicotinamide(out) = nicotinamide(in)
Cross-references: MetaCyc TRANS-RXN-1600
